Transcriptome profiling reveals the role of ZBTB38 knock-down in human neuroblastoma
Transcriptome profiling reveals the role of ZBTB38 knock-down in human neuroblastoma. Jie Chen, et al. PeerJ. 2019;7:e6352. PMC6348090, F10

Relative to the control group, the red labeled protein was associated with the up-regulated gene and the white labeled protein was associated with the down-regulated gene.

Candidate Homo sapiens genes, from OCR of the figure and alias matching: ZBTB38, CDK2, CDK6, CDK4, ATR, ATM, PIGS, MTOR, PTEN, MDM2
Candidate Mus musculus genes, from OCR of the figure and alias matching: Zbtb38, Cdk2, Cdk6, Cdk4, Atr, Atm, Pigs, Mtor, Pten, Mdm2
